Curated chemical-gene interactions, Comparative Toxicogenomics Database
Organism: Danio rerio

Interactions in context:
- ABCC4 protein results in increased export of the compound (PMID 25478949)
- Hexachlorocyclohexane inhibits the reaction [ABCC4 protein results in increased export of the compound] (PMID 25478949)
- o,p'-DDT inhibits the reaction [ABCC4 protein results in increased export of the compound] (PMID 25478949)
- verlukast inhibits the reaction [ABCC4 protein results in increased export of the compound] (PMID 25478949)

Compound: monochlorobimane (MeSH C059597)
